Imam2013 - Metabolic network in Rhodobacter sphaeroides (iRsp1140) (BioModels MODEL1304240000): Arginine and proline metabolism
Organism: Cereibacter sphaeroides
29 reactions and 28 genes.

1. hypothetical protein/gamma-glutamylputrescine oxidase (RXN0083)
   gamma-L-Glutamylputrescine + H2O + Oxygen -> gamma-Glutamyl-gamma-aminobutyraldehyde + NH3 + H2O2  (cytosol)
   Genes: RSP_0378

2. gamma-glutamyl-gamma-aminobutyraldehyde dehydrogenase (RXN0084)
   gamma-Glutamyl-gamma-aminobutyraldehyde + NAD + H2O <-> gamma-Glutamyl-gamma-aminobutyrate + NADH + 2 H  (cytosol)
   Genes: RSP_3533

3. RXN1099
   gamma-Glutamyl-gamma-aminobutyrate + H2O -> 4-Aminobutanoate + L-Glutamate  (cytosol)
   Genes: RSP_0244

4. gamma-glutamyl kinase (RXN0088)
   ATP + L-Glutamate -> ADP + L-Glutamyl5-phosphate  (cytosol)
   Genes: RSP_3823

5. gamma-glutamyl phosphate reductase (RXN0089)
   L-Glutamate5-semialdehyde + Orthophosphate + NADP <-> L-Glutamyl5-phosphate + NADPH + H  (cytosol)
   Genes: RSP_3824

6. bifunctional ornithine acetyltransferase/N-acetylglutamate synthase protein (RXN0094)
   N-Acetylornithine + L-Glutamate <-> L-Ornithine + N-Acetyl-L-glutamate  (cytosol)
   Genes: RSP_1167

7. ornithine cyclodeaminase (RXN0074)
   L-Ornithine <-> L-Proline + NH3  (cytosol)
   Genes: RSP_0854

8. pyrroline-5-carboxylate reductase (RXN0086)
   L-Proline + NAD <-> (S)-1-Pyrroline-5-carboxylate + NADH + 2 H  (cytosol)
   Genes: RSP_3364

9. putative proline racemase (RXN0090)
   L-Proline <-> D-Proline  (cytosol)
   Genes: RSP_3519

10. arginase (RXN0075)
   L-Arginine + H2O <-> L-Ornithine + Urea  (cytosol)
   Genes: RSP_2632

11. putative ornithine decarboxylase (RXN0080)
   L-Ornithine + H -> Putrescine + CO2  (cytosol)
   Genes: RSP_1991

12. agmatinase (RXN0079)
   Agmatine + H2O <-> Putrescine + Urea  (cytosol)
   Genes: RSP_3743 or RSP_2909

13. urease (RXN0076)
   Urea + H2O + 2 H -> CO2 + 2 NH3  (cytosol)
   Genes: RSP_6111 and RSP_0308 and RSP_0309

14. RXN1343
   Putrescine + L-Aspartate4-semialdehyde + NADPH + H <-> Carboxyspermidine + H2O + NADP  (cytosol)
   Genes: ?

15. putative carboxynorspermidine decarboxylase protein (RXN0082)
   Carboxyspermidine + H -> Spermidine + CO2  (cytosol)
   Genes: RSP_1474

16. acetylornithine deacetylase (RXN0100)
   N-Acetylornithine + H2O <-> Acetate + L-Ornithine  (cytosol)
   Genes: RSP_0237 or RSP_3695

17. acetylornithine deacetylase (RXN0101)
   N-Acetyl-L-citrulline + H2O <-> Acetate + L-Citrulline  (cytosol)
   Genes: RSP_0237 or RSP_3695

18. argininosuccinate synthase (RXN0091)
   ATP + L-Citrulline + L-Aspartate <-> AMP + Diphosphate + N-(L-Arginino)succinate + H  (cytosol)
   Genes: RSP_1212

19. argininosuccinate lyase (RXN0092)
   N-(L-Arginino)succinate <-> Fumarate + L-Arginine  (cytosol)
   Genes: RSP_0726 or RSP_3955

20. L-arginine carboxy-lyase (agmatine-forming) (RXN1252)
   L-Arginine + H -> Agmatine + CO2  (cytosol)
   Genes: ?

21. ornithine carbamoyltransferase (RXN1082)
   Carbamoylphosphate + L-Ornithine -> Orthophosphate + L-Citrulline + H  (cytosol)
   Genes: RSP_2009

22. acetylglutamate kinase (RXN0096)
   ATP + N-Acetyl-L-glutamate -> ADP + N-Acetyl-L-glutamate5-phosphate  (cytosol)
   Genes: RSP_1068

23. N-acetyl-gamma-glutamyl-phosphate reductase (RXN0097)
   N-Acetyl-L-glutamate5-semialdehyde + Orthophosphate + NADP <-> N-Acetyl-L-glutamate5-phosphate + NADPH + H  (cytosol)
   Genes: RSP_2946

24. bifunctional ornithine acetyltransferase/N-acetylglutamate synthase protein (RXN0095)
   Acetyl-CoA + L-Glutamate -> CoA + N-Acetyl-L-glutamate + H  (cytosol)
   Genes: RSP_1167

25. acetylornithine transaminase (RXN0098)
   N-Acetylornithine + 2-Oxoglutarate <-> N-Acetyl-L-glutamate5-semialdehyde + L-Glutamate  (cytosol)
   Genes: RSP_2008 or RSP_1494

26. acetylornithine transaminase (RXN0099)
   N-Succinyl-LL-2,6-diaminoheptanedioate + 2-Oxoglutarate <-> N-Succinyl-2-L-amino-6-oxoheptanedioate + L-Glutamate  (cytosol)
   Genes: RSP_2008 or RSP_1494

27. pyrroline-5-carboxylate reductase (RXN0087)
   trans-4-Hydroxy-L-proline + NAD <-> L-1-Pyrroline-3-hydroxy-5-carboxylate + NADH + 2 H  (cytosol)
   Genes: RSP_3364

28. RXN1355
   L-4-Hydroxyglutamatesemialdehyde -> L-1-Pyrroline-3-hydroxy-5-carboxylate + H2O + H  (cytosol)
   Genes: none (spontaneous)

29. RXN1356
   L-Glutamate5-semialdehyde -> (S)-1-Pyrroline-5-carboxylate + H + H2O  (cytosol)
   Genes: none (spontaneous)